Signaling transcript profile of the asexual intraerythrocytic development cycle of Plasmodium falciparum induced by melatonin and cAMP
Signaling transcript profile of the asexual intraerythrocytic development cycle of Plasmodium falciparum induced by melatonin and cAMP. Wânia Rezende Lima, et al. Genes Cancer. 2016 Sep;7(9-10):323-339. PMC5115173, F6

The results in Table were used to identify the pathways presented here.

Text mining of the figure suggests these Homo sapiens genes: ADCY3, PLCE1, ADCY2, PLCD3, PLCB2, ADCY1, ADCY6, ADCY7, PLCB1, ADCY5, PRKAR2A, PRKAR2B, PLCZ1, ADCY8, PRKACG, PRKAR1A, PRKAR1B, PLCD4, PLCB4, PLCB3, ADCY9, ADCY4, PRKACB, PLCD1, PLCG1, PLCG2, PRKACA, ADCY10, RAB8A
